EC 4.1.3.41: 3-hydroxy-D-aspartate aldolase (BRENDA)
Reaction: D-erythro-3-hydroxyaspartate = glycine + glyoxylate
Class: Lyases > Carbon-carbon lyases > Oxo-acid-lyases
Synonyms: D-3-hydroxyaspartate aldolase, d-HAA
MetaCyc pathways: glycolate and glyoxylate degradation III

Liu, J.Q.; Dairi, T.; Itoh, N.; Kataoka, M.; Shimizu, S. A novel enzyme, D-3-hydroxyaspartate aldolase from Paracoccus denitrificans IFO 13301: purification, characterization, and gene cloning (2003), Appl. Microbiol. Biotechnol., 62, 53-60.
Organisms: Paracoccus denitrificans
Protein: dhaa (Q8GRC8) (strain IFO 13301)
Substrates and products: 2-amino-3-hydroxybutanedioic acid <=> aminoacetic acid + oxoacetic acid; allo-threonine -> ?; D-3-3,4-dihydroxyphenylserine -> ?; D-erythro-3-3,4-methylenedioxyphenylserine -> ?; D-erythro-3-hydroxyaspartate -> glycine + glyoxylate (the enzyme is strictly D-specific as to the alpha-position, whereas it does not distinguish between threo and erythro forms at the beta-position); D-erythro-3-phenylserine -> ?; D-threo-3-3,4-methylenedioxyphenylserine -> ?; D-threo-3-phenylserine -> ?; the enzyme shows no activity towards L-erythro-3-hydroxyaspartate, L-threo-3-hydroxyaspartate, L-threonine, L-allo-threonine, L-erythro-3-phenylserine, L-threo-3-phenylserine, L-erythro-3-3,4-methylenedioxyphenylserine, and L-threo-3-3,4-methylenedioxyphenylserine
Cofactors: pyridoxal 5'-phosphate
Metals and ions: Co2+ (2.0fold increase of specific activity in the presence of 1 mM Co2+); Mg2+ (5.4fold increase of specific activity in the presence of 1 mM Mg2+); Mn2+ (8.1fold increase of specific activity in the presence of 1 mM Mn2+); K+ and Na+ do not have an effect on the enzymatic activity
Inhibitors (-): EDTA (82% inhibition at 1 mM)
KM: 0.4 mM for D-erythro-3-hydroxyaspartate (in 0.02 mM HEPES buffer, pH 8.0, at 30°C)
Specific activity: 0.36 µmol/min/mg (after 50fold purification, using DL-threo-3-hydroxyaspartate as substrate, in 0.02 mM HEPES buffer, pH 8.0, at 30°C); 0.6 µmol/min/mg (crude extract, in 0.02 mM HEPES buffer, pH 8.0, at 30°C); 14.6 µmol/min/mg (after 50fold purification, using D-threo-3-3,4-methylenedioxyphenylserine as substrate, in 0.02 mM HEPES buffer, pH 8.0, at 30°C); 17.5 µmol/min/mg (after 50fold purification, using D-erythro-3-3,4-methylenedioxyphenylserine as substrate, in 0.02 mM HEPES buffer, pH 8.0, at 30°C); 20 µmol/min/mg (after 50fold purification, using D-threonine as substrate, in 0.02 mM HEPES buffer, pH 8.0, at 30°C); 25 µmol/min/mg (after 50fold purification, using D-allo-threonine as substrate, in 0.02 mM HEPES buffer, pH 8.0, at 30°C); 30 µmol/min/mg (after 50fold purification, using D-erythro-3-hydroxyaspartate as substrate, in 0.02 mM HEPES buffer, pH 8.0, at 30°C); 95 µmol/min/mg (after 50fold purification, using D-threo-3-phenylserine as substrate, in 0.02 mM HEPES buffer, pH 8.0, at 30°C); 99 µmol/min/mg (after 50fold purification, using D-erythro-3-phenylserine as substrate, in 0.02 mM HEPES buffer, pH 8.0, at 30°C)
Subunits: homodimer (2 * 43000, SDS-PAGE); homodimer (2 * 41633, calculated from amino acid sequence)
Molecular weight: 41633 Da (2 * 41633, calculated from amino acid sequence); 43000 Da (2 * 43000, SDS-PAGE); 80000 Da (gel filtration)
pH optimum: 9
pH range: 7.5-10
Temperature optimum: 35 °C
pH stability: 6.5-8.5 (the enzyme is stable between pH 6.5 and 8.5 for 30 min at 30°C)
Thermal stability: 45 °C (the enzyme retains 50% activity upon heating at 45°C for 30 min)
Cloning: expressed in Escherichia coli XL1-Blue MRF cells
Purification: ammonium sulfate fractionation, hydroxyapatite column chromatography, DEAE-Toyopearl column chromatography, phenyl-Toyopearl column chromatography, Superdex 200 gel filtration, and Mono Q column chromatography
Names used: D-3-hydroxyaspartate aldolase; d-HAA